galactose-1-epimerase (Aldose 1-epimerase, galM, UniProt P0A9C3)

Organism: Escherichia coli K-12
EC: 5.1.3.3

Function
Involved in aldose 1-epimerase activity. Mutarotase converts alpha-aldose to the beta-anomer. It is active on D-glucose, L-arabinose, D-xylose, D-galactose, maltose and lactose.

Reactions catalysed
D-Galactose => β-D-Galactose
β-D-Galactose => D-Galactose